Regulon: UgpR regulon
Species: Thermosipho africanus TCF52B
Database: RegPrecise 3
Biological process: Possibly alpha-mannosides utilization
Regulator family: LacI
Regulator locus tag: THA_1966
Regulog: UgpR - Thermotogales
Regulator type: Transcription factor
Regulation mode: repressor
Size: 2 genes in 1 operons
Method: comparative genomics reconstruction; positions are relative to the first gene's start codon

Regulated operons:
- ugpE-Tpet_0943. Sites: ATATGTAAGCGTTTACAAAA at -172 (score 6.2); TAATGTAAACGCTTACAAAA at -36 (score 6.3). Genes: ugpE (THA_1964): Predicted alpha-mannoside ABC transporter, substrate binding protein; Tpet_0943 (THA_1965): conserved hypothetical protein.
